# DELESSERT_1C4WP/C24WP_UP

Organism: Arabidopsis thaliana
Source: PlantGSEA

Induced in 1C4WPvsC24WP (TableS4 PubmedID:16115070)

Genes (14):
- FER1 (ferretin 1)
- MT2B (metallothionein 2B)
- DTX1 (MATE efflux family protein)
- EMB3113 (Ribosomal protein S5 family protein)
- AT4G18670 (Leucine-rich repeat (LRR) family protein)
- ORS1 (ORGAN SIZE-like protein)
- GPX1 (glutathione peroxidase 1)
- AT3G62550 (Adenine nucleotide alpha hydrolases-like superfamily protein)
- AT3G12880 (Plant invertase/pectin methylesterase inhibitor superfamily protein)
- AT1G27030 (uncharacterized protein)
- PCK1 (phosphoenolpyruvate carboxykinase 1)
- AT1G54410 (dehydrin family protein)
- HB2 (hemoglobin 2)
- MYB2 (myb domain protein 2)

Collection: Literature
